Chorismate biosynthesis in Lancefieldella parvula (strain ATCC 33793 / DSM 20469 / CCUG 32760 / JCM 10300 / KCTC 3663 / VPI 0546 / 1246) (Atopobium parvulum)

Class: Metabolic intermediate biosynthesis

Sub-pathway: chorismate from D-erythrose 4-phosphate and phosphoenolpyruvate
Step 7 of 7: Chorismate synthase, gene aroC (Apar_0662), UniProt C8WAF3, EC 4.2.3.5
  5-O-(1-carboxyvinyl)-3-phosphoshikimate = chorismate + phosphate [RHEA:21020]
  Cofactors: FMNH2
  Evidence for the pathway: by sequence model
